Interaction of Heat Shock Protein Cpn10 with the Cyclin E/Cdk2 Substrate Nuclear Protein Ataxia-Telangiectasia (NPAT) Is Involved in Regulating Histone Transcription.
Source: Biofactoid, through Pathway Commons. Organism: Homo sapiens.
The pairs below are inferred automatically from reactions and complexes. Any citations are for those, not for the pair itself.

Network:
- HSPE1 interacts with NPAT.

Genes (2): HSPE1, NPAT